# protein phosphatase 1 regulatory subunit 7
KEGG ortholog K17550
Symbol: PPP1R7, SDS22

[Functional classification]
- KEGG Orthology (KO) > Brite Hierarchies > Protein families: metabolism > Protein phosphatases and associated proteins
- Protein phosphatases and associated proteins > Protein serine/threonine phosphatases > Phosphoprotein phosphatases (PPPs) > Protein phosphatase-1 > PP1-interacting proteins (PIPs)

[Genes in model organisms]
- Homo sapiens (human): PPP1R7
- Mus musculus (house mouse): Ppp1r7
- Drosophila melanogaster (fruit fly): sds22
- Caenorhabditis elegans (nematode): C06A8.6, sds-22
- Saccharomyces cerevisiae (budding yeast): SDS22
- Arabidopsis thaliana (thale cress): AT5G19680
- Rattus norvegicus (rat): Ppp1r7
- Danio rerio (zebrafish): ppp1r7
- Schizosaccharomyces pombe (fission yeast): sds22
- Oryza sativa japonica (Japanese rice): 4328803

[Cross-references]
- GO: 0008599

[References]
- Ceulemans H et al. Binding of the concave surface of the Sds22 superhelix to the alpha 4/alpha 5/alpha 6-triangle of protein phosphatase-1. J Biol Chem 277:47331-7 (2002) doi:10.1074/jbc.M206838200
- Huang Z et al. Sperm PP1gamma2 is regulated by a homologue of the yeast protein phosphatase binding protein sds22. Biol Reprod 67:1936-42 (2002) doi:10.1095/biolreprod.102.004093
